# Impaired intellectual development, truncal obesity, retinal dystrophy, and micropenis syndrome
KEGG disease H02899
Category: Congenital malformation

Impaired intellectual development, truncal obesity, retinal dystrophy, and micropenis syndrome, also known as MORM syndrome (MORMS), is a novel autosomal recessive disorder with a condition related to Bardet-Biedl syndrome. A mutation affecting INPP5E ciliary localization and cilium stability has been identified in a family with MORM syndrome. It has been suggested that INPP5E plays an essential role in the primary cilium by controlling ciliary growth factor and PI3K signaling and stability.

[Genes]
* INPP5E (inositol polyphosphate-5-phosphatase E)

[Classification]
* Human diseases in ICD-11 classification > 09 Diseases of the visual system > Disorders of the eyeball posterior segment > Disorders of the retina > 9B70  Inherited retinal dystrophies

[Cross-references]
* ICD-11: 9B70
* MeSH: C536984
* OMIM: 610156

[References]
* Hampshire DJ et al. MORM syndrome (mental retardation, truncal obesity, retinal dystrophy and micropenis), a new autosomal recessive disorder, links to 9q34. Eur J Hum Genet 14:543-8 (2006) doi:10.1038/sj.ejhg.5201577
* Jacoby M et al. INPP5E mutations cause primary cilium signaling defects, ciliary instability and ciliopathies in human and mouse. Nat Genet 41:1027-31 (2009) doi:10.1038/ng.427
